Slc26a7 (MGI:MGI:2384791)
GO-CAM causal activity model. Organism: Mus musculus.

Annotated activities:
- Slc26a7 has chloride channel activity [PMID 15591059]
- Slc26a7 acts causally upstream of or within chloride transport [PMID 15591059]
- Slc26a7 acts causally upstream of or within monoatomic anion transport [PMID 15591059]
- Slc26a7 has monoatomic anion channel activity [PMID 15591059]
Other statements:
- Slc26a7 (located in membrane) [PMID 15591059]